Organism: Caenorhabditis elegans
Source: UbiBrowser, known E3 ligase substrates

Substrates (1):
- his-68 (Histone H2A): PMID 30804228

E3 family: RING
E3 ubiquitin ligase: brd-1 (BRCA1-associated RING domain protein 1)
